Organism: Thiobacillus denitrificans (strain ATCC 25259 / T1)

Sub-pathway: CoA from (R)-pantothenate
Step 1 of 5: Type III pantothenate kinase, gene coaX (Tbd_0461), UniProt Q3SLJ6, EC 2.7.1.33
  (R)-pantothenate + ATP = (R)-4'-phosphopantothenate + ADP + H(+) [RHEA:16373]
  Cofactors: NH4(+), K(+)
  Location: Cytoplasm
  Evidence for the pathway: by sequence model
Step 4 of 5: Phosphopantetheine adenylyltransferase, gene coaD (Tbd_0380), UniProt Q3SLS2, EC 2.7.7.3
  (R)-4'-phosphopantetheine + ATP + H(+) = 3'-dephospho-CoA + diphosphate [RHEA:19801]
  Cofactors: Mg(2+)
  Location: Cytoplasm
  Evidence for the pathway: by sequence model
Step 5 of 5: Dephospho-CoA kinase, gene coaE (Tbd_2367), UniProt Q3SGD0, EC 2.7.1.24
  3'-dephospho-CoA + ATP = ADP + CoA + H(+) [RHEA:18245]
  Location: Cytoplasm
  Evidence for the pathway: by sequence model

Pathway: coenzyme A biosynthesis (cofactor biosynthesis) in Thiobacillus denitrificans (strain ATCC 25259 / T1).
